Biliverdin (cpd00389) in ModelSEED biochemistry

formula C33H32N4O6, charge -2, mass 580.0; SMILES C=CC1=C(C)/C(=C/C2=N/C(=C\c3[nH]c(/C=C4\NC(=O)C(C)=C4C=C)c(C)c3CCC(=O)[O-])C(CCC(=O)[O-])=C2C)NC1=O; InChIKey QBUVFDKTZJNUPP-BBROENKCSA-L

Synonyms: (Z,Z)-biliverdin-IX alpha; 8,12-bis(2-carboxyethyl)-2,7,13,17-tetramethyl-3,18-divinylbilin-1(19)(21H,24H)-dione; Biliverdin IX alpha; Biliverdin IXalpha; biliverdin IXalpha; biliverdin dianion; biliverdin-IX-alpha; biliverdine

KEGG C00500; MetaCyc BILIVERDINE; ChEBI 57991; BiGG biliverd

Formed in:
- NAD + Bilirubin <=> NADH + H+ + Biliverdin (rxn01722, EC 1.3.1.24)
- NADP + Bilirubin <=> NADPH + H+ + Biliverdin (rxn01723, EC 1.3.1.24)
- O2 + 2 Bilirubin => 2 H2O + 2 Biliverdin (rxn01724, EC 1.3.3.5)
- 3 O2 + Heme + 3 AH2 <=> 3 H2O + CO + Biliverdin + Fe+2 + 3 A (rxn05808, EC 1.14.99.3)
- (3Z)-Phytochromobilin + Oxidizedferredoxin <=> 2 H+ + Biliverdin + Reducedferredoxin (rxn06451, EC 1.3.7.4)
- 3 O2 + FADH2 + Hemoglobin <=> 3 H2O + FAD + CO + Biliverdin + Fe+3 + Globin (rxn06455, EC 1.14.99.3)
- (3Z)-Phytochromobilin + 2 Oxidizedferredoxin <=> 2 H+ + Biliverdin + 2 Reducedferredoxin (rxn11991, EC 1.3.7.4)
- (3Z)-Phycoerythrobilin + 2 Oxidizedferredoxin <=> 4 H+ + Biliverdin + 2 Reducedferredoxin (rxn16333, EC 1.3.7.6)
- 15,16-Dihydrobiliverdin <=> Biliverdin + Reduced-ferredoxins (rxn17227, EC 1.3.7.2)
- (3Z)-Phytochromobilin + Oxidized-ferredoxins <=> 2 H+ + Biliverdin + Reduced-ferredoxins (rxn17229, EC 1.3.7.4)
- (3Z)-Phycocyanobilin + Oxidized-ferredoxins <=> 4 H+ + Biliverdin + Reduced-ferredoxins (rxn17230, EC 1.3.7.5)
- Bilirubin + NAD-P-OR-NOP <=> H+ + Biliverdin + NADH-P-OR-NOP (rxn19234, EC 1.3.1.24)
- 3 O2 + Heme + 2 H+ + 3 Donor-H2 <=> 3 H2O + CO + Biliverdin + Fe+2 + 3 Acceptor (rxn19885, EC 1.14.99.3)
- (3Z)-Phycoerythrobilin + 2 Oxidized-ferredoxins <=> 4 H+ + Biliverdin + 2 Reduced-ferredoxins (rxn25485, EC 1.3.7.6)
- 15,16-Dihydrobiliverdin + MONOMER-11892 <=> Biliverdin + Reduced-ferredoxins (rxn27485, EC 1.3.7.2)
- (3Z)-Phycocyanobilin + MONOMER-11892 <=> Biliverdin + Reduced-ferredoxins (rxn27486, EC 1.3.7.5)
- (3Z)-Phytochromobilin + OX-FERREDOXIN <=> Biliverdin + Reduced-ferredoxins (rxn30565, EC 1.3.7.4-)
- 3 NADPH + 3 O2 + Heme + 6 H+ => 3 H2O + 3 NADP + CO + Biliverdin + Fe+2 (rxn35399)
- 2 Oxidized-ferredoxins + mesobiliverdin <=> 2 H+ + Biliverdin + 2 Reduced-ferredoxins (rxn40783, EC 1.3.7.-)
- Reduced flavin + ferric biliverdine-IX alpha <=> Biliverdin + Fe+2 + Flavin (rxn40960)
- 3 O2 + Heme + 9 H+ + 6 Reduced-ferredoxins <=> 3 H2O + CO + Biliverdin + Fe+2 + 6 Oxidized-ferredoxins (rxn42901, EC 1.14.15.20)
- 15,16-Dihydrobiliverdin + 2 Oxidized-ferredoxins <=> 2 H+ + Biliverdin + 2 Reduced-ferredoxins (rxn44868, EC 1.3.7.2)
- (3Z)-Phycocyanobilin + 4 Oxidized-ferredoxins <=> 4 H+ + Biliverdin + 4 Reduced-ferredoxins (rxn46161, EC 1.3.7.5)
- (3Z)-Phytochromobilin + 2 Oxidized-ferredoxins <=> 2 H+ + Biliverdin + 2 Reduced-ferredoxins (rxn46210, EC 1.3.7.4)
- (3Z)-Phycoerythrobilin + 4 Oxidized-ferredoxins <=> 4 H+ + Biliverdin + 4 Reduced-ferredoxins (rxn46771, EC 1.3.7.6)
- 3 O2 + Heme + 3 Reduced flavin <=> 3 H2O + CO + Biliverdin + Fe+2 + 3 Flavin (rxn48433, EC 1.14.14.18)
- 15,16-Dihydrobiliverdin + oxidized 2[4Fe-4S]-[ferredoxin] <=> 2 H+ + Biliverdin + reduced 2[4Fe-4S]-[ferredoxin] (rxn48603)
- (2R,3Z)-phycocyanobilin + 4 oxidized [2Fe-2S]-[ferredoxin] <=> 4 H+ + Biliverdin + 4 reduced [2Fe-2S]-[ferredoxin] (rxn48976)
- (3Z)-Phytochromobilin + 2 oxidized [2Fe-2S]-[ferredoxin] <=> 2 H+ + Biliverdin + 2 reduced [2Fe-2S]-[ferredoxin] (rxn49059)
- 3 O2 + Heme + 3 reduced [NADPH--hemoprotein reductase] <=> 3 H2O + H+ + CO + Biliverdin + Fe+2 + 3 oxidized [NADPH--hemoprotein reductase] (rxn49428)
- (3Z)-phycoerythrobilin + 2 oxidized 2[4Fe-4S]-[ferredoxin] <=> 4 H+ + Biliverdin + 2 reduced 2[4Fe-4S]-[ferredoxin] (rxn49679)
- 3 O2 + Heme + 8 H+ + 6 reduced [2Fe-2S]-[ferredoxin] <=> 3 H2O + CO + Biliverdin + Fe+2 + 6 oxidized [2Fe-2S]-[ferredoxin] (rxn52916)
- H+ + Bilirubin + oxidized coenzyme F420-(gamma-L-Glu)(n) <=> Biliverdin + reduced coenzyme F420-(gamma-L-Glu)(n) (rxn54025)
Consumed in:
- 4 H+ + Biliverdin + Reducedferredoxin <=> (3Z)-Phycocyanobilin + Oxidizedferredoxin (rxn06980, EC 1.3.7.5)
- 2 H+ + Biliverdin + Reducedferredoxin <=> 15,16-Dihydrobiliverdin + Oxidizedferredoxin (rxn06981, EC 1.3.7.2)